A compound

Properties
Formula: C15H12I3NO4
Exact mass: 650.7900
Mol weight: 650.97

Reactions
this compound + Iodide + Acceptor + H+ <=> Thyroxine + Reduced acceptor (R07230, EC 1.21.99.3)

Pathways
Thyroid hormone signaling pathway (map04919)

This compound is 3,3',5'-Triiodo-L-thyronine.
KEGG compound C07639
Also called: 3,3',5'-Triiodothyronine; Reverse triiodothyronine; rT3

Cross-references
CAS: 5817-39-0
PubChem: 9841
NIKKAJI: J402.028F
